Reaction: N-acyl-aromatic-L-amino acid amidohydrolase (carboxylate-forming)
KEGG reaction R10621

[Equation]
N-Acyl-aromatic-L-amino acid + H2O <=> Aromatic amino acid + Carboxylate

[Compounds]
- H2O (C00001, H2O)
- Carboxylate (C00060, CO2R)
- Aromatic amino acid (C01021, C3H6NO2R)
- N-Acyl-aromatic-L-amino acid (C20735, C4H5NO3R2)

[Substrate-product pairs]
- Aromatic amino acid / N-Acyl-aromatic-L-amino acid (RC00064)
- Carboxylate / N-Acyl-aromatic-L-amino acid (RC00328)

[Enzymes]
- N-acyl-aromatic-L-amino acid amidohydrolase (EC 3.5.1.114)

[Cross-references]
- RHEA: 54187
